Relations of Homo sapiens TPBGL in Comparative Toxicogenomics Database, through Pathway Commons

TPBGL is affected by aristolochic acid A [PMID 33212167]; bisphenol A [PMID 33670352]; tebuconazole [PMID 30458266]; triclosan [PMID 30510588].